S100A6: pathway-derived functional interactions
Reactome functional interaction network. Organism: Homo sapiens.

- S100A6 is acted on by [expression control] RELA, USF1.